Organism: Homo sapiens
Type: enzyme
EC: 2.5.1.39
Location: Mitochondrion membrane; Multi-pass membrane protein (Probable)
General function: Involved in prenyltransferase activity
Specific function: Catalyzes the prenylation of para-hydroxybenzoate (PHB) with an all-trans polyprenyl group. Mediates the second step in the final reaction sequence of coenzyme Q (CoQ) biosynthesis, which is the condensation of the polyisoprenoid side chain with PHB.
Domains: UbiA (PF01040)

Reactions:
A polyprenyl diphosphate + 4-Hydroxybenzoic acid = Pyrophosphate + a 4-hydroxy-3-polyprenylbenzoate (experimental data)
reaction R05000 (experimental data)
reaction R05616 (experimental data)
reaction R07273 (experimental data)

Pathways:
Ubiquinone and other terpenoid-quinone biosynthesis (map00130); ubiquinone biosynthesis; Ubiquinone Biosynthesis (SMP00065)

Associated metabolites:
4-Hydroxybenzoic acid; 3-Hexaprenyl-4-hydroxybenzoic acid; Pyrophosphate; Geranyl-PP; 4-Hydroxy-3-polyprenylbenzoate; all-trans-Hexaprenyl diphosphate; Solanesyl-PP; Prenyl benzoate

Gene Ontology:
Biological process: glycerol metabolic process; isoprenoid biosynthetic process; ubiquinone biosynthetic process
Cellular component: integral to membrane; mitochondrial membrane
Component: cell part; membrane part; intrinsic to membrane; integral to membrane
Function: transferase activity; catalytic activity; transferase activity, transferring alkyl or aryl (other than methyl) groups; prenyltransferase activity
Molecular function: 4-hydroxybenzoate decaprenyltransferase activity; 4-hydroxybenzoate nonaprenyltransferase activity
Process: metabolic process; biosynthetic process

References:
PMID 15489334, PMID 15153069, PMID 16400613

Protein: 4-hydroxybenzoate polyprenyltransferase, mitochondrial (gene COQ2, UniProt Q96H96, HMDBP03700, locus 4q21.23); also called COQ2 homolog, PHB:polyprenyltransferase, hCOQ2, Para-hydroxybenzoate--polyprenyltransferase